Organism: Homo sapiens

Regulation collected from pathway and interaction resources:
PRKD1 (Serine/threonine-protein kinase D1) activates [this gene product] [PhosphoSite, SIGNOR, Sparser, iPTMnet; PMID 22228765, 24025634]
TAX1BP3 (Tax1-binding protein 3) acts on [this gene product] [HINT, HPRD, PDZBase; PMID 10940294, 33961781]
TGFBR1 (TGF-beta receptor type-1) acts on [this gene product] [HPRD, PhosphoPoint; PMID 15761153]
Signalling regulators without a cited paper, each acts on [this gene product]: PRKD2, PRKD3 [iPTMnet]
AR (Androgen receptor) regulates transcription of [this gene product] [HTRIdb; PMID 20610535]
hsa-miR-145 targets the mRNA of [this gene product] [miRDeathDB, miRTarBase, miRecords, ncRDeathDB; PMID 19360360]
hsa-miR-145-3p targets the mRNA of [this gene product] [miRDeathDB, ncRDeathDB; PMID 19360360]
Phosphorylation at Ser435 by PRKD1 [PhosphoSite]
Phosphorylation at Ser448 by PRKD1 [SIGNOR, Sparser; PMID 24025634, 22228765]
Binding partners, no direction known: RAC1 [DOMINO, SPIKE; PMID 18256687]; RHOA [BioGRID, DOMINO, HINT, HPRD, InnateDB, IntAct, NetPath, SPIKE, Wang; PMID 19147496, 18256687, 12593858, 12879077, 14506264, 14749388, 16449524, 16630611, 19696020, 19944695, 22621765, 22693251, 22705156, 25150978, 26825171, 27775029, 34591642, 8662891, 10648558, 16189514]; RHOC [HINT, HPRD, SPIKE; PMID 33961781, 8662891, 16189514]; SORBS3 [DOMINO, Lit-BM-17; PMID 19294487]; WNT7A [Cui2007, Wang]

Intercellular roles and location: intracellular
NetPath pathways: Alpha6 Beta4 Integrin

Target: RTKN
Identifier: Q9BST9
Protein name: Rhotekin